Organism: Homo sapiens
Source: ICELLNET v2

Ligand -> receptor pairs (+ joins subunits):
- CXCL8 -> ACKR1 (PMID 22633458)
- CXCL1 -> ACKR1 (PMID 22633458, 24625696)
- CXCL2 -> ACKR1 (PMID 22633458, 30446388)
- CXCL11 -> ACKR3 (PMID 22633458, 20161793, 24218476)
- CXCL12 -> ACKR3 (PMID 22633458, 20161793, 24218476)
- CXCL13 -> ACKR4 (PMID 22633458, 706668)
- CXCL10 -> CCR3 (PMID 22633458)
- CXCL9 -> CCR3 (PMID 22633458)
- CXCL11 -> CCR3 (PMID 22633458, 15178708)
- CXCL11 -> CCR5 (PMID 22633458, 15178708)
- CXCL1 -> CXCR1 (PMID 1379593)
- CXCL8 -> CXCR1 (PMID 1840701)
- CXCL6 -> CXCR1 (PMID 22633458)
- PPBP -> CXCR1 (PMID 22633458, 24335961)
- CXCL8 -> CXCR2 (PMID 1891716)
- CXCL5 -> CXCR2 (PMID 22633458)
- CXCL6 -> CXCR2 (PMID 22633458)
- CXCL1 -> CXCR2 (PMID 22633458, 8702798, 24218476)
- PPBP -> CXCR2 (PMID 22633458, 24335961)
- CXCL2 -> CXCR2 (PMID 8702798, 22633458)
- CXCL3 -> CXCR2 (PMID 8702798, 22633458)
- CXCL10 -> CXCR3 (PMID 12884299)
- CXCL11 -> CXCR3 (PMID 12884299)
- CXCL9 -> CXCR3 (PMID 12884299)
- PF4V1 -> CXCR3 (PMID 22633458)
- PF4 -> CXCR3 (PMID 12782716, 21655676)
- CXCL13 -> CXCR3 (PMID 22633458, 11554781)
- CXCL12 -> CXCR4 (PMID 22633458)
- CXCL14 -> CXCR4 (PMID 28360196)
- CXCL13 -> CXCR5 (PMID 22633458)
- CXCL16 -> CXCR6 (PMID 22633458)

Ligand-side genes: CXCL1 (Growth-regulated alpha protein); CXCL10 (C-X-C motif chemokine 10); CXCL11 (C-X-C motif chemokine 11); CXCL12 (Stromal cell-derived factor 1); CXCL13 (C-X-C motif chemokine 13); CXCL14 (C-X-C motif chemokine 14); CXCL16 (C-X-C motif chemokine 16); CXCL2 (C-X-C motif chemokine 2); CXCL3 (C-X-C motif chemokine 3); CXCL5 (C-X-C motif chemokine 5); CXCL6 (C-X-C motif chemokine 6); CXCL8 (Interleukin-8); CXCL9 (C-X-C motif chemokine 9); PF4 (Platelet factor 4); PF4V1 (Platelet factor 4 variant); PPBP (Platelet basic protein)
Receptor genes: ACKR1 (Atypical chemokine receptor 1); ACKR3 (Atypical chemokine receptor 3); ACKR4 (Atypical chemokine receptor 4); CCR3 (C-C chemokine receptor type 3); CCR5 (C-C chemokine receptor type 5); CXCR1 (C-X-C chemokine receptor type 1); CXCR2 (C-X-C chemokine receptor type 2); CXCR3 (C-X-C chemokine receptor type 3); CXCR4 (C-X-C chemokine receptor type 4); CXCR5 (C-X-C chemokine receptor type 5); CXCR6 (C-X-C chemokine receptor type 6)

Signalling family: Chemokine: CXC